RHEA:26518: 3-hydroxypropionyl-CoA dehydratase

Enzyme classification: EC 4.2.1.116, 3-hydroxypropionyl-CoA dehydratase
Equation: 3-hydroxypropanoyl-CoA = acryloyl-CoA + H2O
Left side:
- 3-hydroxypropanoyl-CoA [3-hydroxypropanoyl-CoA(4−)]: CHEBI:58528; formula C24H36N7O18P3S, charge -4; SMILES CC(C)(COP(=O)([O-])OP(=O)([O-])OC[C@H]1O[C@@H](n2cnc3c(N)ncnc32)[C@H](O)[C@@H]1OP(=O)([O-])[O-])[C@@H](O)C(=O)NCCC(=O)NCCSC(=O)CCO
Right side:
- acryloyl-CoA [acryloyl-CoA(4−)]: CHEBI:57367; formula C24H34N7O17P3S, charge -4; SMILES C=CC(=O)SCCNC(=O)CCNC(=O)[C@H](O)C(C)(C)COP(=O)([O-])OP(=O)([O-])OC[C@H]1O[C@@H](n2cnc3c(N)ncnc32)[C@H](O)[C@@H]1OP(=O)([O-])[O-]
- H2O [water]: CHEBI:15377; formula H2O, charge 0; SMILES O
Reaction SMILES (left to right): CC(C)(COP(=O)([O-])OP(=O)([O-])OC[C@H]1O[C@@H](N2C=NC3=C2N=CN=C3N)[C@H](O)[C@@H]1OP(=O)([O-])[O-])[C@@H](O)C(=O)NCCC(=O)NCCSC(=O)CCO>>C=CC(=O)SCCNC(=O)CCNC(=O)[C@H](O)C(C)(C)COP(=O)([O-])OP(=O)([O-])OC[C@H]1O[C@@H](N2C=NC3=C2N=CN=C3N)[C@H](O)[C@@H]1OP(=O)([O-])[O-].[H]O[H]
Status: approved, chemically balanced.
Gene Ontology function: GO:0043956 3-hydroxypropionyl-CoA dehydratase activity
Cross-references: KEGG R03045; MetaCyc RXN-6383

Enzymes curated in Swiss-Prot (7 proteins, 7 organisms):
- Homo sapiens (Human): ECHS1, Enoyl-CoA hydratase, mitochondrial (P30084; physiological direction right-to-left; experimental; PMID:26251176)
- Metallosphaera sedula (strain ATCC 51363 / DSM 5348 / JCM 9185 / NBRC 15509 / TH2): Msed_2001, 3-hydroxypropionyl-coenzyme A dehydratase (A4YI89; experimental; PMID:19429610)
- Bos taurus (Bovine): ECHS1, Enoyl-CoA hydratase, mitochondrial (Q58DM8; physiological direction right-to-left; by similarity)
- Dictyostelium discoideum (Social amoeba): echs1, Probable enoyl-CoA hydratase, mitochondrial (Q1ZXF1; physiological direction right-to-left; by similarity)
- Mus musculus (Mouse): Echs1, Enoyl-CoA hydratase, mitochondrial (Q8BH95; physiological direction right-to-left; by similarity)
- Pongo abelii (Sumatran orangutan) (Pongo pygmaeus abelii): ECHS1, Enoyl-CoA hydratase, mitochondrial (Q5R646; physiological direction right-to-left; by similarity)
- Rattus norvegicus (Rat): Echs1, Enoyl-CoA hydratase, mitochondrial (P14604; physiological direction right-to-left; by similarity)

Literature: PMID:19429610, PMID:26251176, PMID:18079405
